VCP-AMFR AAA ATPase complex
Organism: Homo sapiens
Complex Portal accession: CPX-8134
Also called: VCP-OTUD2 complex

A type II AAA ATPase that is involved in the dislocation/extraction step of its substrate proteins from cellular structures or multiprotein complexes into the cytosol where they are largely degraded by the proteasome. Plays a role in endoplasmic reticulum-associated degradation (ERAD). AMFR is an endoplasmic reticulum membrane-anchored ubiquitin ligase that mediates the ubiquitylation of a key enzyme in the synthesis of cholesterol and other isoprenoids, HMGCR (P04035) when cholesterol is abundant. The ubiquitinated protein is then extracted from the membrane by VCP.

Properties: VCP has two AAA domains, D1 and D2 that form two stacked hexameric rings with a central channel. Substrate proteins are unfolded, or stripped from partners or membranes, by inserting them into the D1 pore and threading them through the central channel followed by ejection from the D2 pore. The active hexamer is in a stair-case configuration that enables threading to be driven by a hand-over-hand mechanism in which ATP hydrolysis in the subunit at the bottom of the VCP spiral triggers the detachment of this subunit from the spiral and induces its reattachment to the substrate peptide at the top.

Gene Ontology: ubiquitin protein ligase activity (GO:0061630); proteasome-mediated ubiquitin-dependent protein catabolic process (GO:0043161); ATPase complex (GO:1904949); ATP hydrolysis activity (GO:0016887); protein unfolding (GO:0043335); ubiquitin binding (GO:0043130)

Components:
- VCP (Transitional endoplasmic reticulum ATPase, UniProt P55072), 6 copies
- AMFR (E3 ubiquitin-protein ligase AMFR, UniProt Q9UKV5)

EC: 3.6.4.6, 2.3.2.36
Rhea reactions: RHEA:13065
Evidence: physical interaction evidence used in manual assertion (ECO:0000353); intact:EBI-1783206
References: PMID 19818707, PMID 36825201, PMID 28819009, PMID 16275660, PMID 35386193